A human gene variant entry

Variations:
  mutations; OmimVar: 131242

Networks:
  Hormone/cytokine signaling (nt06325)

Diseases:
  Waardenburg syndrome (H00759)
  Hirschsprung disease (H00910)

Name of this variant: EDN3 mutation
KEGG variant 1908v1, Homo sapiens
Type: Loss of function
Gene: EDN3  endothelin 3

References:
  Edery P et al. Mutation of the endothelin-3 gene in the Waardenburg-Hirschsprung disease (Shah-Waardenburg syndrome). Nat Genet 12:442-4 (1996) PMID:8630502
  Bidaud C et al. Endothelin-3 gene mutations in isolated and syndromic Hirschsprung disease. Eur J Hum Genet 5:247-51 (1997) PMID:9359047
